EC 3.4.23.2: pepsin B

Other names: parapepsin I
Class: Hydrolases (EC 3.-.-.-) > Acting on peptide bonds (peptidases) (EC 3.4.-.-) > Aspartic endopeptidases (EC 3.4.23.-)
Reaction catalysed:
- Degradation of gelatin, little activity on hemoglobin. Specificity on B chain of insulin more restricted than that of pepsin A. Does not cleave 1-Phe-|-Val-2, 4-Gln-|-His-5 or 23-Gly-|-Phe-24
Comments:
- Belongs to peptidase family A1.
- Formerly EC 3.4.4.2.

Swiss-Prot proteins (3 in 3 organisms):
- Canis lupus familiaris (Dog) (Canis familiaris): PGB (Q8SQ41)
- Monodelphis domestica (Gray short-tailed opossum): PGB (Q689Z7)
- Sus scrofa (Pig): PGB (Q10735)
